Barrierpepsin (BAR1, YIL015W, UniProt P12630); also called BAR proteinase, Extracellular 'barrier' protein

Organism: Saccharomyces cerevisiae S288C
EC: 3.4.23.35
General function: protein catabolic process
Specific function: This protein called "barrier activity" is excreted by yeast cells mating type a. It is probably a protease that cleaves alpha-factor and thus acts as an antagonist of this mating pheromone and establishes optimal pheromone concentration for conjugation.

Pathways:
Stress-activated signalling pathways: pheromone stress test 1 (PW012843)

Gene Ontology:
Function: cell wall-bounded periplasmic space; aspartic-type endopeptidase activity; peptide catabolic process; protein catabolic process; extracellular region; adaptation of signaling pathway by response to pheromone involved in conjugation with cellular fusion